CSNK1A1L (casein kinase 1 alpha 1 like)
Homo sapiens, PhosphoSitePlus kinase-substrate dataset

Notation: residue and position, then seven residues on each side, with modifiable residues in lower case

Substrates (1):
- NFAT5 (nuclear factor of activated T cells 5): S158 LLDNsRMsCQDEGCG (in vivo)
